SAG compound
Rattus norvegicus, Comparative Toxicogenomics Database, MeSH C468918

SAG compound results in increased expression of protein:
- Gli1, Map2 (PMID 24464877)

Interactions in context:
- SAG compound results in increased expression of and affects the localization of SMO protein (PMID 24464877)

Effects on cell and tissue processes:
- SAG compound results in increased cell differentiation, in Mesenchymal Stem Cells (PMID 24464877)
